Protein: Rb1 (RB transcriptional corepressor 1)
Species: Mus musculus
Database: PhosphoSitePlus regulatory sites
Protein type: Nuclear receptor co-regulator; Oncoprotein; Transcription, coactivator/corepressor; Tumor suppressor
UniProt: P13405

Modified sites with a known effect (19):
- S224 phosphorylation: VDYFIKFsPPALLRE | function: molecular association, regulation | protein binding: E2F1 (disrupted) | PMID 10207050
- S243 phosphorylation: AAIPINGsPRTPRRG | function: molecular association, regulation | protein binding: E2F1 (disrupted) | PMID 10207050; 35023164
- T246 phosphorylation: PINGSPRtPRRGQNR | function: molecular association, regulation | process: cell cycle regulation; cell growth, induced; transcription, inhibited | protein binding: E2F1 (disrupted) | note: transcriptional downregulation of the E2F-1, E2F-2, dihydrofolate reductase, thymidine kinase, c-myc, proliferating-cell nuclear antigen, p107, and p21/Cip1 genes | PMID 10207050; 35023164; 9671466
- T350 phosphorylation: DSFETERtPRKNNPD | function: molecular association, regulation | process: cell cycle regulation; cell growth, induced; transcription, inhibited | protein binding: E2F1 (disrupted) | note: transcriptional downregulation of the E2F-1, E2F-2, dihydrofolate reductase, thymidine kinase, c-myc, proliferating-cell nuclear antigen, p107, and p21/Cip1 genes | PMID 10207050; 35023164; 9671466
- T364 phosphorylation: DEEANVVtPHTPVRT | function: molecular association, regulation | protein binding: E2F1 (disrupted) | PMID 10207050
- T367 phosphorylation: ANVVTPHtPVRTVMN | domain RB_A | function: molecular association, regulation | protein binding: E2F1 (disrupted) | PMID 10207050
- S561 phosphorylation: SLAWLSDsPLFDLIK | domain RB_A | function: molecular association, regulation | protein binding: E2F1 (disrupted) | PMID 10207050
- S601 phosphorylation: TAADMYLsPLRSPKK | function: molecular association, regulation | process: cell cycle regulation; cell growth, induced; transcription, inhibited | protein binding: E2F1 (disrupted) | note: transcriptional downregulation of the E2F-1, E2F-2, dihydrofolate reductase, thymidine kinase, c-myc, proliferating-cell nuclear antigen, p107, and p21/Cip1 genes | PMID 10207050; 35023164; 9671466
- S605 phosphorylation: MYLSPLRsPKKRTST | function: molecular association, regulation | process: cell cycle regulation; cell growth, induced; transcription, inhibited | protein binding: E2F1 (disrupted) | note: transcriptional downregulation of the E2F-1, E2F-2, dihydrofolate reductase, thymidine kinase, c-myc, proliferating-cell nuclear antigen, p107, and p21/Cip1 genes | PMID 10207050; 35023164; 9671466
- K713 sumoylation: KVKNIDLkFKIIVTA | domain RB_B | function: protein stabilization; molecular association, regulation | process: cell growth, induced | protein binding: lamin A/C (induced) | PMID 27270425
- S773 phosphorylation: STRPPTLsPIPHIPR | domain Rb_C | function: molecular association, regulation; phosphorylation | process: cell cycle regulation; cell growth, induced; DNA repair, inhibited | protein binding: E2F1 (disrupted) | PMID 10207050; 35023164
- S781 phosphorylation: PIPHIPRsPYKFSSS | domain Rb_C | function: molecular association, regulation | process: cell cycle regulation; transcription, inhibited | protein binding: E2F1 (disrupted) | note: transcriptional downregulation of the E2F-1, E2F-2, dihydrofolate reductase, thymidine kinase, c-myc, proliferating-cell nuclear antigen, p107, and p21/Cip1 genes | PMID 10207050; 9671466
- S786 phosphorylation: PRSPYKFsSSPLRIP | domain Rb_C | process: cell cycle regulation; transcription, inhibited | note: transcriptional downregulation of the E2F-1, E2F-2, dihydrofolate reductase, thymidine kinase, c-myc, proliferating-cell nuclear antigen, p107, and p21/Cip1 genes | PMID 9671466
- S787 phosphorylation: RSPYKFSsSPLRIPG | domain Rb_C | process: cell cycle regulation; transcription, inhibited | note: transcriptional downregulation of the E2F-1, E2F-2, dihydrofolate reductase, thymidine kinase, c-myc, proliferating-cell nuclear antigen, p107, and p21/Cip1 genes | PMID 9671466
- S788 phosphorylation: SPYKFSSsPLRIPGG | domain Rb_C | function: molecular association, regulation | protein binding: E2F1 (disrupted) | PMID 10207050
- S800 phosphorylation: PGGNIYIsPLKSPYK | domain Rb_C | function: molecular association, regulation; protein conformation; phosphorylation | process: cell cycle regulation; carcinogenesis, induced; transcription, induced; transcription, altered; cell growth, induced; chromatin organization, altered; apoptosis, inhibited; DNA repair, inhibited; transcription, inhibited | protein binding: E2F1 (disrupted); SUV420H1 (disrupted); SUV420H2 (disrupted) | note: transcriptional downregulation of the E2F-1, E2F-2, dihydrofolate reductase, thymidine kinase, c-myc, proliferating-cell nuclear antigen, p107, and p21/Cip1 genes | PMID 10207050; 1565466; 32086342; 33826903; 35023164; 35947949; 9671466
- S804 phosphorylation: IYISPLKsPYKISEG | domain Rb_C | function: molecular association, regulation; protein conformation; phosphorylation | process: cell cycle regulation; carcinogenesis, induced; transcription, induced; transcription, altered; chromatin organization, altered; cell growth, induced; apoptosis, inhibited; DNA repair, inhibited; transcription, inhibited; cell growth, altered | protein binding: E2F1 (disrupted); SUV420H1 (disrupted); SUV420H2 (disrupted) | note: transcriptional downregulation of the E2F-1, E2F-2, dihydrofolate reductase, thymidine kinase, c-myc, proliferating-cell nuclear antigen, p107, and p21/Cip1 genes | PMID 10207050; 1565466; 19217427; 32086342; 33826903; 35023164; 35947949; 9671466
- T814 phosphorylation: KISEGLPtPTKMTPR | domain Rb_C | function: molecular association, regulation; phosphorylation | process: cell cycle regulation; chromatin organization, altered; cell growth, induced; DNA repair, inhibited | protein binding: E2F1 (disrupted); SUV420H1 (disrupted); SUV420H2 (disrupted) | PMID 10207050; 35023164
- T819 phosphorylation: LPTPTKMtPRSRILV | domain Rb_C | function: molecular association, regulation; phosphorylation | process: cell cycle regulation; chromatin organization, altered; cell growth, induced; DNA repair, inhibited | protein binding: E2F1 (disrupted); SUV420H1 (disrupted); SUV420H2 (disrupted) | PMID 10207050; 35023164
